One subsystem of iCstr1054FB23 (BioModels MODEL2304270001), a genome-scale metabolic model of Corynebacterium striatum: 1 reaction and 3 genes.

- 2-Oxoglutarate + L-Tyrosine <-> 3-(4-Hydroxyphenyl)pyruvate + L-Glutamate in the default. Tyrosine transaminase (EC 2.6.1.1, 2.6.1.5, 2.6.1.57, 2.6.1.9), encoded by I6I11_07460 or I6I11_12095 or I6I11_12780.

Genes: I6I11_07460, I6I11_12095, I6I11_12780

Subsystem: Isoquinoline alkaloid biosynthesis